Pathway figure: Dynamic Adjust of Non‐Radiative and Radiative Attenuation of AIE Molecules Reinforces NIR‐II Imaging Mediated Photothermal Therapy and Immunotherapy
Paper: Dynamic Adjust of Non‐Radiative and Radiative Attenuation of AIE Molecules Reinforces NIR‐II Imaging Mediated Photothermal Therapy and Immunotherapy. Zhenjie Wang, et al. Adv Sci (Weinh). 2022 Mar;9(8):2104793. PMC8922098, S1
Candidate Homo sapiens genes, from OCR of the figure and alias matching: TST, TSTD1, PITPNM1, GNPTAB, CALCR, CALR, SLC6A8, HMGB1, ATP8A2, APRT, MFAP1, ENTPD1, NT5E, ADORA2A

Caption: The TST, CPT‐S‐PEG, and AZD4635 were co‐assembled into nanoparticles (CAT‐NP) through nanoprecipitation method. CAT‐NP can be passively targeted to tumor tissues through EPR effect after intravenous injection of Balb/c mice. The CAT‐NP showed enhanced NIR‐II imaging due to AIE property when the nanoparticles were intact and enhanced PTT when nanoparticles were disintegrated. PTT induced the ICD of cancer cells thus released large amounts of CRT, HMGB1, and ATP into the tumor microenvironment. But ATP was converted into immunosuppressant adenosine through the CD39‐CD73‐A2AR pathway. The AZD4635 released by the disintegrated nanoparticles can inhibit the binding of adenosine to the A2AR receptor of immune cells, thus enhancing the immunotherapy effect of tumors.
